pathway: Amino sugar and nucleotide sugar metabolism

ModelSEED model template for human. Each reaction is followed by the functional roles that bring it into a model.

H2O + Chitobiose => 2 N-Acetyl-D-glucosamine (rxn00016; conditional)
  requires: Beta-hexosaminidase (EC 3.2.1.52)
H2O + N-Acetyl-D-glucosamine <=> Acetate + GLUM (rxn00891; conditional)
  requires: N-acetylglucosamine deacetylase (EC 3.5.1.33)
Acetyl-CoA + GLUM <=> CoA + H+ + N-Acetyl-D-glucosamine (rxn00895; conditional)
ATP + N-Acetyl-D-glucosamine <=> ADP + H+ + N-Acetyl-D-glucosamine 6-phosphate (rxn00892; conditional)
  requires: predicted N-acetylglucosamine kinase, glucokinase-like (EC 2.7.1.59) OR novel N-acetylglucosamine kinase of eukaryotic type (EC 2.7.1.59)
H2O + N-Acetyl-D-glucosamine 6-phosphate <=> Acetate + D-Glucosamine phosphate (rxn01484; conditional)
  requires: N-acetylglucosamine-6-phosphate deacetylase (EC 3.5.1.25)
H2O + D-Glucosamine phosphate => NH3 + D-fructose-6-phosphate (rxn00552; conditional)
  requires: Glucosamine-6-phosphate deaminase (EC 3.5.99.6) OR Glucosamine-6-phosphate deaminase [isomerizing], alternative (EC 3.5.99.6)
L-Glutamine + D-fructose-6-phosphate <=> L-Glutamate + D-Glucosamine phosphate (rxn00555; conditional)
  requires: Glucosamine--fructose-6-phosphate aminotransferase [isomerizing] (EC 2.6.1.16)
Acetyl-CoA + D-Glucosamine phosphate => CoA + H+ + N-Acetyl-D-glucosamine 6-phosphate (rxn01483; conditional)
  requires: Glucosamine 6-phosphate N-acetyltransferase (EC 2.3.1.4)
N-Acetyl-D-glucosamine 6-phosphate <=> N-Acetyl-D-glucosamine1-phosphate (rxn01505; conditional)
  requires: Phosphoacetylglucosamine mutase (EC 5.4.2.3)
UTP + H+ + N-Acetyl-D-glucosamine1-phosphate <=> PPi + UDP-N-acetylglucosamine (rxn00293; conditional)
  requires: (Glucosamine-1-phosphate N-acetyltransferase (EC 2.3.1.157) AND N-acetylglucosamine-1-phosphate uridyltransferase (EC 2.7.7.23)) OR N-acetylglucosamine-1-phosphate uridyltransferase eukaryotic (EC 2.7.7.23)
H2O + UDP-N-acetylglucosamine => UDP + H+ + N-Acetyl-D-mannosamine (rxn00292; conditional)
  requires: UDP-N-acetylglucosamine 2-epimerase (EC 5.1.3.14)
H2O + Phosphoenolpyruvate + N-Acetyl-D-mannosamine => Phosphate + Neu5Ac (rxn01316; conditional)
  requires: N-acetylneuraminate synthase (EC 2.5.1.56)
CTP + Neu5Ac => PPi + CMP-N-acetylneuraminate (rxn00827; conditional)
  requires: N-Acetylneuraminate cytidylyltransferase (EC 2.7.7.43)
UDP-glucose <=> UDP-galactose (rxn00214; conditional)
  requires: UDP-glucose 4-epimerase (EC 5.1.3.2)
H2O + 2 NAD + UDP-galactose <=> 2 NADH + 3 H+ + UDPgalacturonate (rxn00354; gapfilling)
PPi + UDPgalacturonate <=> UTP + H+ + D-Galacturonate 1-phosphate (rxn01909; conditional)
UTP + H+ + D-Galactose 1-phosphate <=> PPi + UDP-galactose (rxn00355; conditional)
  requires: Galactose-1-phosphate uridylyltransferase (EC 2.7.7.10)
UDP-glucose + D-Galactose 1-phosphate <=> UDP-galactose + Glucose-1-phosphate (rxn00701; conditional)
  requires: UDP-glucose---hexose-1-phosphate uridylyltransferase (EC 2.7.7.12)
ATP + H+ + Glucose-1-phosphate <=> PPi + ADPglucose (rxn00695; conditional)
  requires: Glucose-1-phosphate adenylyltransferase (EC 2.7.7.27) AND Glycogen biosynthesis protein GlgD, glucose-1-phosphate adenylyltransferase family
UDP-glucose <=> H2O + UDP-4-oxo-6-deoxy-D-glucose (rxn00215; conditional)
ATP + Galactose <=> ADP + H+ + D-Galactose 1-phosphate (rxn00808; conditional)
  requires: Galactokinase (EC 2.7.1.6)
ATP + beta D-Galactose => ADP + H+ + D-Galactose 1-phosphate (rxn15120; gapfilling)
ATP + alpha-D-Galactose => ADP + H+ + D-Galactose 1-phosphate (rxn15121; gapfilling)
ATP + D-Mannose <=> ADP + H+ + D-mannose-6-phosphate (rxn00975; conditional)
  requires: Fructokinase in mannoside utilization gene cluster (EC 2.7.1.4)
D-mannose-6-phosphate <=> D-Mannose1-phosphate (rxn01329; conditional)
  requires: Phosphomannomutase (EC 5.4.2.8)
GDP + H+ + D-Mannose1-phosphate <=> Phosphate + GDP-mannose (rxn00640; conditional)
  requires: Mannose-1-phosphate guanylyltransferase (GDP) (EC 2.7.7.22) OR mannose-1-phosphate guanylyltransferase (GDP) (EC 2.7.7.22)
H2O + 2 NAD + GDP-mannose <=> 2 NADH + 3 H+ + GDP-D-mannuronate (rxn00638; conditional)
  requires: GDP-mannose 6-dehydrogenase (EC 1.1.1.132)
H+ + UDPglucuronate <=> CO2 + UDP-xylose (rxn01007; conditional)
UTP + H+ + alpha-D-Xylose 1-phosphate <=> PPi + UDP-xylose (rxn01074; conditional)
UDP-L-arabinose <=> UDP-xylose (rxn01075; conditional)
UDPglucuronate <=> UDPgalacturonate (rxn01008; conditional)
H+ + UDPgalacturonate <=> CO2 + UDP-L-arabinose (rxn01910; conditional)
UTP + H+ + beta-L-Arabinose 1-phosphate <=> PPi + UDP-L-arabinose (rxn06306; conditional)
H+ + UDPglucuronate <=> CO2 + UDP-apiose (rxn01009; gapfilling)
UDPglucuronate <=> UDP-L-iduronate (rxn01010; conditional)
ATP + L-Arabinose <=> ADP + H+ + beta-L-Arabinose 1-phosphate (rxn01287; conditional)
ATP + beta-L-Arabinose => ADP + H+ + beta-L-Arabinose 1-phosphate (rxn15234; gapfilling)
ATP + alpha-L-Arabinose => ADP + H+ + beta-L-Arabinose 1-phosphate (rxn15235; gapfilling)
ATP + D-Galacturonate <=> ADP + H+ + D-Galacturonate 1-phosphate (rxn01455; conditional)
ATP + galacturonate => ADP + H+ + D-Galacturonate 1-phosphate (rxn15290; gapfilling)
D-Glucosamine1-phosphate <=> D-Glucosamine phosphate (rxn01485; conditional)
  requires: Phosphoglucosamine mutase (EC 5.4.2.10)
H2O + D-Glucosamine phosphate => NH3 + beta-D-Fructose 6-phosphate (rxn15061; gapfilling)
L-Glutamine + beta-D-Fructose 6-phosphate <=> L-Glutamate + D-Glucosamine phosphate (rxn15064; gapfilling)
L-Glutamate + UDP-L-Ara4O <=> 2-Oxoglutarate + UDP-L-Ara4N (rxn07474; conditional)
  requires: UDP-4-amino-4,6-dideoxy-N-acetyl-beta-L-altrosamine transaminase (EC 2.6.1.92)
2-Oxoglutarate + UDP-2-acetamido-4-amino-2,4,6-trideoxyglucose <=> L-Glutamate + UDP-2-acetamido-4-dehydro-2,6-dideoxyglucose (rxn03122; conditional)
2-Oxoglutarate + UDP-4-amino-4,6-dideoxy-N-acetyl-beta-L-altrosamine <=> L-Glutamate + UDP-2-acetamido-2,6-dideoxy-beta-L-arabino-hexos-4-ulose (rxn16666; gapfilling)
ATP + L-Fucose <=> ADP + H+ + L-Fucose 1-phosphate (rxn02262; conditional)
GTP + H+ + L-Fucose 1-phosphate <=> PPi + GDP-L-fucose (rxn01431; conditional)
NADP + GDP-L-fucose <=> NADPH + H+ + GDP-4-dehydro-D-rhamnose (rxn03962; conditional)
  requires: GDP-L-fucose synthetase (EC 1.1.1.271) OR GDP-L-fucose synthase (EC 1.1.1.271)
NAD + GDP-6-deoxy-D-talose <=> NADH + H+ + GDP-4-dehydro-D-rhamnose (rxn02437; conditional)
  requires: GDP-6-deoxy-D-talose 4-dehydrogenase (EC 1.1.1.135)
NAD + GDP-D-rhamnose <=> NADH + H+ + GDP-4-dehydro-D-rhamnose (rxn02438; conditional)
  requires: GDP-4-dehydro-D-rhamnose reductase (EC 1.1.1.187) OR GDP-4-dehydro-6-deoxy-D-mannose reductase (EC 1.1.1.281)
NADP + GDP-6-deoxy-D-talose <=> NADPH + H+ + GDP-4-dehydro-D-rhamnose (rxn02439; conditional)
  requires: GDP-6-deoxy-D-talose 4-dehydrogenase (EC 1.1.1.135)
NADP + GDP-D-rhamnose <=> NADPH + H+ + GDP-4-dehydro-D-rhamnose (rxn02440; conditional)
  requires: GDP-4-dehydro-D-rhamnose reductase (EC 1.1.1.187) OR GDP-4-dehydro-6-deoxy-D-mannose reductase (EC 1.1.1.281)
H2O + NAD + CDP-4-dehydro-3,6-dideoxy-D-glucose <=> NADH + H+ + CDP-4-dehydro-6-deoxy-D-glucose (rxn02432; conditional)
H2O + NADP + CDP-4-dehydro-3,6-dideoxy-D-glucose <=> NADPH + H+ + CDP-4-dehydro-6-deoxy-D-glucose (rxn02433; conditional)
NADPH + H+ + CDP-4-dehydro-3,6-dideoxy-D-glucose <=> NADP + CDPparatose (rxn02974; gapfilling)
CDPparatose <=> CDPtyvelose (rxn02975; conditional)
Acetyl-CoA + D-Glucosamine1-phosphate => CoA + H+ + N-Acetyl-D-glucosamine1-phosphate (rxn03638; conditional)
  requires: Glucosamine-1-phosphate N-acetyltransferase (EC 2.3.1.157) AND N-acetylglucosamine-1-phosphate uridyltransferase (EC 2.7.7.23)
D-Mannose + Protein N-pros-phosphohistidine <=> D-mannose-6-phosphate + Protein histidine (rxn06201; conditional)
D-mannose-6-phosphate <=> beta-D-Fructose 6-phosphate (rxn15270; gapfilling)
ATP + beta-D-Fructose => ADP + H+ + beta-D-Fructose 6-phosphate (rxn15435; gapfilling)
alpha-D-Glucose 6-phosphate <=> beta-D-Fructose 6-phosphate (rxn15364; gapfilling)
D-Glucose + Protein N-pros-phosphohistidine <=> D-glucose-6-phosphate + Protein histidine (rxn06231; conditional)
Glucose-1-phosphate <=> D-glucose-6-phosphate (rxn00704; conditional)
  requires: Phosphoglucomutase (EC 5.4.2.2)
NAD + UDPglucuronate <=> NADH + CO2 + UDP-L-Ara4O (rxn07473; conditional)
  requires: UDP-glucuronic acid dehydrogenase (UDP-4-keto-hexauronic acid decarboxylating) (EC 1.1.1.305)
H2O + MurNAc 6-phosphate <=> D-Lactate + N-Acetyl-D-glucosamine 6-phosphate (rxn08044; conditional)
N-Acetyl-D-glucosamine 6-phosphate <=> N-Acetylmannosamine 6-phosphate (rxn01506; conditional)
  requires: N-acetylmannosamine-6-phosphate 2-epimerase (EC 5.1.3.9)
Phosphate + N-Acetylneuraminate 9-phosphate <=> H2O + Phosphoenolpyruvate + N-Acetylmannosamine 6-phosphate (rxn03064; conditional)
H2O + N-Acetylneuraminate 9-phosphate <=> Phosphate + Neu5Ac (rxn01317; conditional)
Neu5Ac <=> Pyruvate + N-Acetyl-D-mannosamine (rxn01322; conditional)
  requires: N-acetylneuraminate lyase (EC 4.1.3.3)
ATP + N-Acetyl-D-mannosamine <=> ADP + H+ + N-Acetylmannosamine 6-phosphate (rxn01951; conditional)
  requires: N-acetylmannosamine kinase (EC 2.7.1.60)
NADPH + H+ + CDP-4-dehydro-3,6-dideoxy-D-glucose <=> NADP + CDP-abequose (rxn13999; conditional)
NADH + H+ + CDP-4-dehydro-3,6-dideoxy-D-glucose epimer <=> NAD + CDP-ascarylose (rxn14262; gapfilling)
NADPH + H+ + CDP-4-dehydro-3,6-dideoxy-D-glucose epimer <=> NADP + CDP-ascarylose (rxn14378; gapfilling)
H2O + Chitobiose => 2 N-Acetyl-beta-D-glucosamine (rxn15005; gapfilling)
H2O + N-Acetyl-beta-D-glucosamine <=> Acetate + beta-D-Glucosamine (rxn15154; gapfilling)
Acetyl-CoA + beta-D-Glucosamine => CoA + H+ + N-Acetyl-beta-D-glucosamine (rxn15158; gapfilling)
ATP + N-Acetyl-beta-D-glucosamine => ADP + H+ + N-Acetyl-D-glucosamine 6-phosphate (rxn15155; gapfilling)
N-Acetyl-D-glucosamine 6-phosphate <=> N-Acetyl-alpha-D-glucosamine 1-phosphate (rxn33502; gapfilling)
UTP + H+ + N-Acetyl-alpha-D-glucosamine 1-phosphate <=> PPi + UDP-N-acetylglucosamine (rxn28025; gapfilling)
UDP-N-acetylglucosamine <=> UDP-N-acetyl-D-galactosamine (rxn00295; conditional)
  requires: UDP-N-acetylglucosamine 4-epimerase (EC 5.1.3.7) OR UDP-glucose 4-epimerase (EC 5.1.3.2)
H2O + 2 NAD + UDP-N-acetyl-D-galactosamine <=> 2 NADH + 3 H+ + UDP-N-acetyl-D-galactosaminuronic acid (rxn04703; gapfilling)
UDP-N-acetyl-D-glucosaminouronate <=> UDP-N-acetyl-D-galactosaminuronic acid (rxn14342; conditional)
H2O => N-Acetyl-beta-D-glucosamine (rxn15160; gapfilling)
N-Acetyl-beta-D-glucosamine <=> N-Acetyl-D-mannosamine (rxn15161; gapfilling)
H2O + Phosphoenolpyruvate + N-Acetyl-D-mannosamine => Phosphate + N-Acetyl-alpha-neuraminate (rxn15254; gapfilling)
CTP + N-Acetyl-alpha-neuraminate => PPi + CMP-N-acetylneuraminate (rxn15145; gapfilling)
ATP + alpha-D-Mannose => ADP + H+ + D-mannose-6-phosphate (rxn15173; gapfilling)
ATP + beta-D-Mannose => ADP + H+ + D-mannose-6-phosphate (rxn15174; gapfilling)
H2O => alpha-D-Xylose (rxn15193; gapfilling)
H2O => beta-D-Xylose (rxn15194; gapfilling)
H2O => beta-L-Arabinose (rxn15246; gapfilling)
H2O => alpha-L-Arabinose (rxn15247; gapfilling)
ATP + alpha-D-Glucose => ADP + H+ + alpha-D-Glucose 6-phosphate (rxn15249; gapfilling)
Glucose-1-phosphate <=> alpha-D-Glucose 6-phosphate (rxn20583; gapfilling)
H2O => beta-D-Glucosamine (rxn15289; gapfilling)
ATP + beta-D-Glucosamine => ADP + H+ + D-Glucosamine phosphate (rxn15284; gapfilling)
ATP + GLUM <=> ADP + H+ + D-Glucosamine phosphate (rxn01439; conditional)
alpha-D-Glucose => alpha-D-Glucose 6-phosphate (rxn15314; gapfilling)
Protein N-pros-phosphohistidine + alpha-D-Mannose => D-mannose-6-phosphate + Protein histidine (rxn15350; gapfilling)
beta-D-Mannose + Protein N-pros-phosphohistidine => D-mannose-6-phosphate + Protein histidine (rxn15351; gapfilling)
Protein N-pros-phosphohistidine + alpha-D-Glucose => Protein histidine + alpha-D-Glucose 6-phosphate (rxn15363; gapfilling)
N-Acetylmuramate + Protein N-pros-phosphohistidine => Protein histidine + N-Acetyl-beta-muramate 6-phosphate (rxn15746; gapfilling)
H2O + N-Acetyl-beta-muramate 6-phosphate => D-Lactate + N-Acetyl-D-glucosamine 6-phosphate (rxn15745; gapfilling)
L-Fucose + Protein N-pros-phosphohistidine => L-Fucose 1-phosphate + Protein histidine (rxn15825; gapfilling)
UDP-2,3-diacetamido-2,3-dideoxy-alpha-D-glucuronate <=> UDP-2,3-diacetamido-2,3-dideoxy-alpha-D-mannuronate (rxn16442; gapfilling)
Acetyl-CoA + UDP-4-amino-4,6-dideoxy-N-acetyl-beta-L-altrosamine => CoA + H+ + UDP-2,4-bis(acetamido)-2,4,6-trideoxy-beta-L-altropyranose (rxn16683; gapfilling)
H2O + UDP-2,4-bis(acetamido)-2,4,6-trideoxy-beta-L-altropyranose => UDP + H+ + 2,4-Bis(acetamido)-2,4,6-trideoxy-beta-L-altropyranose (rxn16675; gapfilling)
H2O + Phosphoenolpyruvate + 2,4-Bis(acetamido)-2,4,6-trideoxy-beta-L-altropyranose => Phosphate + Pseudaminic acid (rxn16682; gapfilling)
CTP + Pseudaminic acid => PPi + CMP-pseudaminic acid (rxn16684; gapfilling)
H2O + Phosphoenolpyruvate + 2,4-diacetamido-2,4,6-trideoxy-D-mannopyranose => Phosphate + 5,7-diacetamido-3,5,7,9-tetradeoxy-D-glycero-D-galacto-nonulopyranosonic acid (rxn22647; gapfilling)
CTP + 5,7-diacetamido-3,5,7,9-tetradeoxy-D-glycero-D-galacto-nonulopyranosonic acid => PPi + CMP-legionaminate (rxn22648; gapfilling)
Acetyl-CoA + D-Glucosamine1-phosphate => CoA + H+ + N-Acetyl-alpha-D-glucosamine 1-phosphate (rxn33581; gapfilling)
UDP-N-acetylglucosamine <=> UDP-N-acetyl-D-mannosamine (rxn00297; conditional)
  requires: UDP-N-acetylglucosamine 2-epimerase (EC 5.1.3.14)
UDP + H+ + N-Acetyl-D-mannosamine <=> H2O + UDP-N-acetyl-D-mannosamine (rxn01953; conditional)
H2O + Phosphoenolpyruvate + N-Acetyl-D-mannosamine => Phosphate + N-Acetyl-beta-neuraminate (rxn15255; gapfilling)
CTP + N-Acetyl-beta-neuraminate => PPi + CMP-N-acetylneuraminate (rxn15146; gapfilling)
H2O + 2 NAD + UDP-N-acetylglucosamine <=> 2 NADH + 3 H+ + UDP-N-acetyl-D-glucosaminouronate (rxn00298; conditional)
  requires: UDP-N-acetylglucosamine 6-dehydrogenase (EC 1.1.1.136)
UDP-N-acetylglucosamine + Phosphoenolpyruvate <=> Phosphate + UDP-N-acetylglucosamine enolpyruvate (rxn00461; conditional)
  requires: UDP-N-acetylglucosamine 1-carboxyvinyltransferase (EC 2.5.1.7)
GTP + H+ + D-Mannose1-phosphate <=> PPi + GDP-mannose (rxn00641; conditional)
  requires: Mannose-1-phosphate guanylyltransferase (EC 2.7.7.13 ) OR mannose-1-phosphate guanylyltransferase (EC 2.7.7.13)
GDP-mannose => H2O + GDP-4-dehydro-D-rhamnose (rxn00642; conditional)
  requires: GDP-mannose 4,6-dehydratase (EC 4.2.1.47)
GTP + H+ + Glucose-1-phosphate <=> PPi + GDP-glucose (rxn00700; conditional)
CTP + H+ + Glucose-1-phosphate <=> PPi + CDP-glucose (rxn00702; conditional)
  requires: Glucose-1-phosphate cytidylyltransferase (EC 2.7.7.33)
CDP-glucose => H2O + CDP-4-dehydro-6-deoxy-D-glucose (rxn01750; conditional)
  requires: Similar to CDP-glucose 4,6-dehydratase (EC 4.2.1.45)
N-Acetyl-D-glucosamine <=> N-Acetyl-D-mannosamine (rxn00897; conditional)
  requires: N-acylglucosamine 2-epimerase (EC 5.1.3.8)
N-Acetyl-alpha-neuraminate <=> Pyruvate + N-Acetyl-D-mannosamine (rxn15266; gapfilling)
N-Acetyl-beta-neuraminate <=> Pyruvate + N-Acetyl-D-mannosamine (rxn15267; gapfilling)
H2O + 2 NAD + UDP-N-acetyl-D-mannosamine <=> 2 NADH + 3 H+ + UDP-N-acetyl-D-mannosaminouronate (rxn02377; conditional)
  requires: UDP-N-acetyl-D-mannosamine dehydrogenase (EC 1.1.1.-)
CTP + NeuNGc <=> PPi + CMP-NeuNGc (rxn02943; conditional)
GLUM + Protein N-pros-phosphohistidine <=> D-Glucosamine phosphate + Protein histidine (rxn06202; conditional)
N-Acetyl-D-glucosamine + Protein N-pros-phosphohistidine <=> N-Acetyl-D-glucosamine 6-phosphate + Protein histidine (rxn06883; conditional)
10-Formyltetrahydrofolate + UDP-L-Ara4N <=> H+ + Tetrahydrofolate + UDP-L-Ara4FN (rxn07475; conditional)
Undecaprenylphosphate + UDP-L-Ara4FN <=> UDP + Undecaprenyl phosphate alpha-L-Ara4FN (rxn07476; conditional)
UDP-L-Ara4FN + di-trans,poly-cis-Undecaprenyl phosphate <=> UDP + Undecaprenyl phosphate alpha-L-Ara4FN (rxn26064; gapfilling)
O2 + 2 H+ + 2 Ferrocytochrome b5 + N-Acetyl-alpha-neuraminate <=> H2O + NeuNGc + 2 Ferricytochrome b5 (rxn15252; gapfilling)
O2 + 2 H+ + 2 Ferrocytochrome b5 + N-Acetyl-beta-neuraminate <=> H2O + NeuNGc + 2 Ferricytochrome b5 (rxn15253; gapfilling)
H2O + N-Acetylneuraminate 9-phosphate <=> Phosphate + N-Acetyl-alpha-neuraminate (rxn15256; gapfilling)
H2O + N-Acetylneuraminate 9-phosphate <=> Phosphate + N-Acetyl-beta-neuraminate (rxn15257; gapfilling)
beta-D-Glucosamine + Protein N-pros-phosphohistidine => D-Glucosamine phosphate + Protein histidine (rxn15352; gapfilling)
N-Acetyl-beta-D-glucosamine + Protein N-pros-phosphohistidine => N-Acetyl-D-glucosamine 6-phosphate + Protein histidine (rxn15535; gapfilling)
UDP-N-acetylglucosamine => H2O + UDP-2-acetamido-2,6-dideoxy-beta-L-arabino-hexos-4-ulose (rxn16543; gapfilling)
UDP-N-acetylglucosamine => H2O + UDP-2-acetamido-4-dehydro-2,6-dideoxyglucose (rxn23510; gapfilling)